Mast cells
Organism: Homo sapiens
Source: Exocarta, tissue

Members (7):
1. CD63, CD81, CD9, H2AC7, HLA-E, LAMP2, TFRC